KLC3 (Homo sapiens): relations recorded in Comparative Toxicogenomics Database
This database curates links between chemicals and genes. Its gene-to-gene pairs are inferred by rule, often only because both genes are linked to the same chemical, so the cited papers may not show a direct effect.

KLC3 is affected by 2,3,7,8-tetrachlorodibenzodioxine [PMID 27913140]; Arsenic Trioxide [PMID 20458559]; CGP 52608 [PMID 28238834]; FR900359 [PMID 37730182]; aldehyde [PMID 25014914]; benzo[a]pyrene [PMID 27901495]; butanal [PMID 26079696]; copper(II) sulfate [PMID 19549813]; ozone [PMID 35430440]; paracetamol [PMID 26690555]; pentanal [PMID 26079696]; propanal [PMID 26079696]; silicon dioxide [PMID 23806026]; sodium arsenite [PMID 29301061]; valproic acid [PMID 25979313, 28001369, 29154799].
KLC3 is in a complex with RORA.